protein farnesyltransferase
Rhea reaction RHEA:13345

Enzyme classification: EC 2.5.1.58, protein farnesyltransferase
Equation: L-cysteinyl-[protein] + (2E,6E)-farnesyl diphosphate = S-(2E,6E)-farnesyl-L-cysteinyl-[protein] + diphosphate
Left side:
- L-cysteinyl-[protein]: GENERIC:10131; reactive part L-cysteine residue (CHEBI:29950)
- (2E,6E)-farnesyl diphosphate [2-trans,6-trans-farnesyl diphosphate(3−)]: CHEBI:175763; formula C15H25O7P2, charge -3; SMILES CC(C)=CCC/C(C)=C/CC/C(C)=C/COP(=O)([O-])OP(=O)([O-])[O-]
Right side:
- S-(2E,6E)-farnesyl-L-cysteinyl-[protein]: GENERIC:11535; reactive part S-(2E,6E)-farnesyl-L-cysteine residue (CHEBI:86019)
- diphosphate [diphosphate(3−)]: CHEBI:33019; formula HO7P2, charge -3; SMILES O=P([O-])([O-])OP(=O)([O-])O
Reaction SMILES (left to right): *N[C@@H](CS)C(*)=O.CC(C)=CCC/C(C)=C/CC/C(C)=C/COP(=O)([O-])OP(=O)([O-])[O-]>>*N[C@@H](CSC/C=C(\C)CC/C=C(\C)CCC=C(C)C)C(*)=O.O=P([O-])([O-])OP(=O)([O-])O
Status: approved, chemically balanced.
Gene Ontology function: GO:0004660 protein farnesyltransferase activity
Cross-references: MetaCyc RXN-17573; KEGG R09844

Enzymes curated in Swiss-Prot (21 proteins, 12 organisms):
- Arabidopsis thaliana (Mouse-ear cress): FTB, Protein farnesyltransferase subunit beta (Q38920; experimental; PMID:20565889); FTA, Protein farnesyltransferase/geranylgeranyltransferase type-1 subunit alpha (Q9LX33)
- Homo sapiens (Human): FNTA, Protein farnesyltransferase/geranylgeranyltransferase type-1 subunit alpha (P49354; experimental; PMID:12036349, PMID:12825937, PMID:16893176, PMID:19246009, PMID:8419339, PMID:8494894); FNTB, Protein farnesyltransferase subunit beta (P49356; experimental; PMID:12036349, PMID:12825937, PMID:16893176, PMID:19246009, PMID:8494894)
- Mus musculus (Mouse): Fnta, Protein farnesyltransferase/geranylgeranyltransferase type-1 subunit alpha (Q61239; by similarity); Fntb, Protein farnesyltransferase subunit beta (Q8K2I1; experimental; PMID:21520375)
- Pisum sativum (Garden pea) (Lathyrus oleraceus): FTA, Protein farnesyltransferase/geranylgeranyltransferase type-1 subunit alpha (O24304; experimental; PMID:8989889); FTB, Protein farnesyltransferase subunit beta (Q04903; experimental; PMID:8278509)
- Rattus norvegicus (Rat): Fntb, Protein farnesyltransferase subunit beta (Q02293; experimental; PMID:10673434, PMID:18844669, PMID:19219049, PMID:19246009, PMID:22963166); Fnta, Protein farnesyltransferase/geranylgeranyltransferase type-1 subunit alpha (Q04631; experimental; PMID:12657282, PMID:18844669, PMID:19219049, PMID:22963166)
- Saccharomyces cerevisiae (strain ATCC 204508 / S288c) (Baker's yeast): RAM1, Protein farnesyltransferase subunit beta (P22007; physiological direction left-to-right; experimental; PMID:17142567, PMID:8424764, PMID:8527442, PMID:9174352); RAM2, Protein farnesyltransferase/geranylgeranyltransferase type-1 subunit alpha (P29703; physiological direction left-to-right; experimental; PMID:8424764, PMID:8527442, PMID:9174352)
- Schizosaccharomyces pombe (strain 972 / ATCC 24843) (Fission yeast): cpp1, Protein farnesyltransferase subunit beta (O13782; physiological direction left-to-right; experimental; PMID:10617635); cwp1, Protein farnesyltransferase/geranylgeranyltransferase type-1 subunit alpha (O60052; physiological direction left-to-right; experimental; PMID:10617635)
- Solanum lycopersicum (Tomato) (Lycopersicon esculentum): FTA, Protein farnesyltransferase/geranylgeranyltransferase type-1 subunit alpha (P93227; experimental; PMID:9121446)
- Bos taurus (Bovine): FNTA, Protein farnesyltransferase/geranylgeranyltransferase type-1 subunit alpha (P29702; by similarity); FNTB, Protein farnesyltransferase subunit beta (P49355; by similarity)
- Candida albicans (Yeast): RAM2, Protein farnesyltransferase/geranylgeranyltransferase type-1 subunit alpha (Q9Y765)
- Dictyostelium discoideum (Social amoeba): fntA, Protein farnesyltransferase/geranylgeranyltransferase type-1 subunit alpha (Q54RT9); fntB, Protein farnesyltransferase subunit beta (Q55D51)
- Pyricularia oryzae (strain 70-15 / ATCC MYA-4617 / FGSC 8958) (Rice blast fungus) (Magnaporthe oryzae): RAM1, Protein farnesyltransferase subunit beta (G4MY67; physiological direction left-to-right; by similarity)

Literature: PMID:11591144, PMID:7756316, PMID:8621375, PMID:9657673, PMID:12374986
